Drug: Azaloxan fumarate (USAN)
KEGG drug D03026

[Properties]
- Formula: C18H25N3O3. C4H4O4
- Exact mass: 447.2006
- Mol weight: 447.48

[Efficacy]
- Antidepressant

[Cross-references]
- CAS: 86116-60-1
- PubChem: 17397181
- LigandBox: D03026
